Pathway figure: Forkhead Box S1 mediates epithelial-mesenchymal transition through the Wnt/Beta-catenin signaling pathway to regulate colorectal cancer progression
Paper: Forkhead Box S1 mediates epithelial-mesenchymal transition through the Wnt/β-catenin signaling pathway to regulate colorectal cancer progression. Liang Zhang, et al. J Transl Med. 2022;20:327. PMC9306048, F7
Possible Homo sapiens genes, matched automatically to the figure's text: CTNNB1, TCF7, APC, MMP7, CDH1, CDH2

Caption: Schematic diagram illustrating the role of FOXS1 in promoting CRC proliferation, migration, invasion, and metastasis through the Wnt/β-catenin signaling pathway
